SRSF3
Organism: Homo sapiens

Complexes listed under this subunit:
- SRSF3, DGCR8 x2, DROSHA [PDB; PDB:9asq]